Pathway figure: Effect of Antibodies on Endothelium
Paper: Effect of Antibodies on Endothelium. X. Zhang, et al. Am J Transplant. ;9(11):2459-2465. PMC4412741, F1
Automatic matches of the figure's words to Homo sapiens gene names (unchecked): VWF, RHO, SRC

Caption: Ligation of HLA molecules by high titers of anti-HLA antibodies stimulates EC proliferation by upregulating fibroblast growth factor receptor (FGFR) expression, increasing FGF ligand binding and activating the ERK signaling pathway. Antibody ligation of class I molecules also triggers activation of mammalian target of rapamycin complex 1 (mTORC1) and phosphorylation of downstream targets S6 kinase (S6K) and S6 ribosomal protein (S6RP), resulting in protein synthesis and cell proliferation. Antibodies to HLA antigens and vimentin promote platelet and leukocyte recruitment by triggering exocytosis of von Willebrand factor (vWF) and externalization of P-selectin. Anti-angiotensin II type 1 (AT1) receptor antibodies transduce signals activating ERK and the transcription factors activator protein 1 (AP-1) and nuclear factor-κB (NF-κB), resulting in increased expression of proinflammatory cytokines, procoagulatory genes and cell proliferation.
